# Lofexidine
KEGG drug group DG01001

Class:
Cardiovascular agent
DG01456  Adrenergic receptor agonist
DG01450  alpha-Adrenergic receptor agonist
DG01449  alpha2-Adrenergic receptor agonist

Members:
D08141  Lofexidine (INN)
D04765  Lofexidine hydrochloride (USAN)  <US>

Comment:
ATC code: N07BC04
